Possible Homo sapiens genes, matched automatically to the figure's text: HK2, ABCG1, CD36, FAS

Caption: Overview of metabolic pathways in atherosclerosis and trained immunity. The arrows next to the pathway names indicate whether the pathways are up- or down-regulated in trained immunity. The colours indicate whether or not they affect atherosclerosis development: red indicates pro-atherogenic and green indicates anti-atherogenic. Grey indicates no clear impact on atherosclerosis or unknown impact.
Paper: Immunometabolism orchestrates training of innate immunity in atherosclerosis. Julia van Tuijl, et al. Cardiovasc Res. 2019 Jul 15;115(9):1416-1424. PMC6910162, F1
Pathway figure: Overview of metabolic pathways in atherosclerosis and trained immunity
